MNXR102096: Dicarboxylate/tricarboxylate carrier (oaa:cit), mitochondrial

Reaction: citrate [side 1] + oxaloacetate [side 2] = citrate [side 2] + oxaloacetate [side 1]
Mass and charge balanced. Transport between compartments.
Compounds:
- citrate (MNXM1107752; chebi:16947), C6H5O7, charge -3, SMILES O=C([O-])CC(O)(CC(=O)[O-])C(=O)[O-]
- oxaloacetate (MNXM46; chebi:16452), C4H2O5, charge -2, SMILES O=C([O-])CC(=O)C(=O)[O-]

The same reaction in each source database:
- BiGG OAACITtm (Dicarboxylate/tricarboxylate carrier (oaa:cit), mitochondrial): Citrate [cytosol] + Oxaloacetate [mitochondrion] = Oxaloacetate [cytosol] + Citrate [mitochondrion]
- ModelSEED rxn34518 (Dicarboxylate/tricarboxylate carrier (oaa:cit), mitochondrial; Dicarboxylate/tricarboxylate carrier (oaa:cit); R_OAACITtm): Oxaloacetate [inside] + Citrate [outside] = Oxaloacetate [outside] + Citrate [inside]
